Pathway figure: Identification of genetic factors influencing flavonoid biosynthesis through pooled transcriptome analysis in mungbean sprouts
Paper: Identification of genetic factors influencing flavonoid biosynthesis through pooled transcriptome analysis in mungbean sprouts. Yeonghun Cho, et al. Front Plant Sci. 2025;16(NA). PMC11936997, F4

Caption: Schematic illustration of Secondary metabolite biosynthesis pathway with expression levels of 6 DEGs (CCoAOMT, CYP81E1, DFR, and HCT paralogs) and the average contents of 4 metabolites (Catechin, Chlorogenic acid, Formononetin, and Genistin) from each group. The color scale indicates fold change level of each DEGs between high group and low group. The bar plots show secondary metabolite content of High (Red bar) and Low group (Blue bar). The y-axis of four graphs represents concentration of metabolites (mg/L). CCoAOMT, caffeoyl-CoA O-methyltransferase; CYP81E1, 4’-methoxyisoflavone 2’-hydroxylase; DFR, dihydroflavonol-4-reductase; HCT, shikimate O-hydroxycinnamoyltransferase
